Pathway figure: Berbamine Inhibits Cell Proliferation and Migration and Induces Cell Death of Lung Cancer Cells via Regulating c-Maf, PI3K/Akt, and MDM2-P53 Pathways
Paper: Berbamine Inhibits Cell Proliferation and Migration and Induces Cell Death of Lung Cancer Cells via Regulating c-Maf, PI3K/Akt, and MDM2-P53 Pathways. Lili Liu, et al. Evid Based Complement Alternat Med. 2021;2021:5517143. PMC8285168, F10
Text mining of the figure suggests these Homo sapiens genes: PIK3CA, PIK3CB, PIK3CD, PIK3CG, PIK3R3, PIK3R4, PIK3R5, PIK3R6, PIK3R1, PIK3R2, AKT1, AKT2, AKT3, MDM2, TP53, TP63, TP73, MAF

Caption: A schematic of the proposed signaling pathway of the current study. BBM downregulates PI3K and Akt and then downregulates the expressions of c-Maf and MDM2, and c-Maf downregulates the expression of MDM2 and eventually upregulates the expression of p53, leading to cell death.
